Heparan sulfate proteoglycan catabolic process (Mouse)
GO-CAM causal activity model. Organism: Mus musculus.
Sourced from:gomodel:R-HSA-2024096

Activities in causal order:
1. cargo receptor ligand activity, enabled by Hpse [sequence orthology: PMID 24788042]
   occurs in: plasma membrane [PMID 24788042]
   part of: receptor-mediated endocytosis (part of protein localization to lysosome) [PMID 24788042]
   directly positively regulates (+) step 2 (Sdc1 cargo receptor activity) [sequence orthology: PMID 24788042]

2. cargo receptor activity, enabled by Sdc1 [mutant phenotype: PMID 24788042]
   occurs in: plasma membrane [PMID 24788042]
   part of: receptor-mediated endocytosis (part of protein localization to lysosome) [PMID 24788042]
   is causally upstream of, positive effect (+) step 3 (Ctsl endopeptidase activity) [mutant phenotype: PMID 24788042]

3. endopeptidase activity, enabled by Ctsl [mutant phenotype: PMID 18450756]
   Hpse => Hpse [PMID 18450756]
   occurs in: lysosomal lumen
   is causally upstream of, positive effect (+) step 4 (Hpse heparanase activity) [mutant phenotype: PMID 18450756]

4. heparanase activity, enabled by Hpse [direct assay: PMID 12460766]
   occurs in: lysosomal lumen [PMID 15126626]
   part of: heparan sulfate proteoglycan catabolic process [PMID 12460766]
   provides input for step 5 (Idua L-iduronidase activity)

5. L-iduronidase activity, enabled by Idua [mutant phenotype: PMID 15979918]
   occurs in: lysosomal lumen [PMID 17101178]
   part of: heparan sulfate proteoglycan catabolic process [PMID 15979918]
   provides input for step 6 (Sgsh N-sulfoglucosamine sulfohydrolase activity)

6. N-sulfoglucosamine sulfohydrolase activity, enabled by Sgsh [mutant phenotype: PMID 11181566]
   occurs in: lysosomal lumen [PMID 10561464]
   part of: heparan sulfate proteoglycan catabolic process [PMID 10561464]
   provides input for step 7 (Hgsnat heparan-alpha-glucosaminide N-acetyltransferase activity)

7. heparan-alpha-glucosaminide N-acetyltransferase activity, enabled by Hgsnat [direct assay, genetic interaction: PMID 16960811]
   occurs in: lysosomal lumen [PMID 16960811]
   part of: heparan sulfate proteoglycan catabolic process [PMID 16960811]
   provides input for step 8 (Naglu alpha-N-acetylglucosaminidase activity)

8. alpha-N-acetylglucosaminidase activity, enabled by Naglu [mutant phenotype: PMID 10588735]
   occurs in: lysosomal lumen [PMID 15537895]
   part of: heparan sulfate proteoglycan catabolic process [PMID 10588735]
   provides input for step 9 (Ids iduronate-2-sulfatase activity)

9. iduronate-2-sulfatase activity, enabled by Ids [mutant phenotype: PMID 12572850, PMID 17876721]
   occurs in: lysosomal lumen [PMID 17876721]
   part of: heparan sulfate proteoglycan catabolic process [PMID 17876721]
   provides input for step 10 (Idua L-iduronidase activity)

10. L-iduronidase activity, enabled by Idua [direct assay: PMID 7698753]
   occurs in: lysosomal lumen [PMID 9660052]
   part of: heparan sulfate proteoglycan catabolic process [PMID 15979918, PMID 25854773]
   provides input for step 11 (Sgsh N-sulfoglucosamine sulfohydrolase activity)

11. N-sulfoglucosamine sulfohydrolase activity, enabled by Sgsh [mutant phenotype: PMID 11181566]
   occurs in: lysosomal lumen [PMID 10561464]
   part of: heparan sulfate proteoglycan catabolic process [PMID 10561464, PMID 11273777]
   provides input for step 12 (Hgsnat heparan-alpha-glucosaminide N-acetyltransferase activity)

12. heparan-alpha-glucosaminide N-acetyltransferase activity, enabled by Hgsnat [direct assay: PMID 16960811]
   occurs in: lysosomal lumen
   part of: heparan sulfate proteoglycan catabolic process [PMID 16960811]
   provides input for step 13 (Naglu alpha-N-acetylglucosaminidase activity)

13. alpha-N-acetylglucosaminidase activity, enabled by Naglu [mutant phenotype: PMID 10588735]
   occurs in: lysosomal lumen [PMID 15537895]
   part of: heparan sulfate proteoglycan catabolic process
   provides input for step 14 (Gusb beta-glucuronidase activity) [mutant phenotype: PMID 10588735]

14. beta-glucuronidase activity, enabled by Gusb [direct assay, mutant phenotype: PMID 11273777, PMID 8200966]
   occurs in: lysosomal lumen [PMID 23897660, PMID 8200966]
   part of: heparan sulfate proteoglycan catabolic process [PMID 11273777, PMID 23897660]
   provides input for step 15 (Glb1 beta-galactosidase activity)

15. beta-galactosidase activity, enabled by Glb1 [mutant phenotype: PMID 31481471]
   occurs in: lysosomal lumen
   part of: heparan sulfate proteoglycan catabolic process

16. protein localization to lysosome
   is causally upstream of, positive effect (+) heparan sulfate proteoglycan catabolic process

Gene products: Ctsl, Glb1, Gusb, Hgsnat, Hpse, Ids, Idua, Naglu, Sdc1, Sgsh